# Lipid metabolism

Organism: Mus musculus
Source: MitoCarta3.0 (Rath et al. 2021, PMID:33174596)

Members (14):
- Acot10 (acyl-CoA thioesterase 10): (matrix)
- Acot13 (acyl-CoA thioesterase 13): (matrix)
- Acot2 (acyl-CoA thioesterase 2): (matrix)
- Acot7 (acyl-CoA thioesterase 7): (matrix)
- Acot9 (acyl-CoA thioesterase 9): (inner membrane)
- Acss3 (acyl-CoA synthetase short-chain family member 3): (matrix)
- Cyb5r3 (cytochrome b5 reductase 3): (outer membrane)
- Ech1 (enoyl coenzyme A hydratase 1, peroxisomal): (matrix)
- Fasn (fatty acid synthase): (intermembrane space)
- Mlycd (malonyl-CoA decarboxylase): (matrix)
- Phyh (phytanoyl-CoA hydroxylase): (matrix)
- Slc25a1 (solute carrier family 25 (mitochondrial carrier, citrate transporter), member 1): (inner membrane)
- Them4 (thioesterase superfamily member 4): (inner membrane)
- Them5 (thioesterase superfamily member 5): (matrix)

Members (10):
- Ehhadh (enoyl-Coenzyme A, hydratase/3-hydroxyacyl Coenzyme A dehydrogenase)
- Acaa1b (acetyl-Coenzyme A acyltransferase 1B)
- Hao2 (hydroxyacid oxidase 2)
- Lypla1 (lysophospholipase 1)
- Dbi (diazepam binding inhibitor)
- Echdc1 (enoyl Coenzyme A hydratase domain containing 1)
- Ephx2 (epoxide hydrolase 2, cytoplasmic)
- Hsd17b4 (hydroxysteroid (17-beta) dehydrogenase 4)
- Lyplal1 (lysophospholipase-like 1)
- Fabp1 (fatty acid binding protein 1, liver)

Further genes annotated to more specific terms (102):
Acaa1a, Acaa2, Acaca, Acacb, Acad10, Acad11, Acad12, Acadl, Acadm, Acads, Acadsb, Acadvl, Acat1, Acot11, Acp6, Acsf2, Acsf3, Acsl1, Acsl6, Acsm1, Acsm2, Acsm3, Acsm4, Acsm5, Acss1,
Agk, Agpat4, Agpat5, Akr1b7, Amacr, Cbr4, Chpt1, Cpt1a, Cpt1b, Cpt1c, Cpt2, Crat, Crls1, Crot, Cyp11a1, Cyp11b1, Cyp11b2, Cyp27a1, Decr1, Dhrs1, Echs1, Eci1, Eci2, Etfa, Etfb,
Etfdh, Fdps, Fdx1, Fdxr, Gcsh, Gpam, Gpat2, Hadh, Hadha, Hadhb, Hint2, Hsd17b10, Hsd17b8, Htd2, Idi1, Lactb, Lias, Lipt1, Lipt2, Mcat, Mcee, Mecr, Mgst3, Mmut, Ndufab1,
Osbpl1a, Oxsm, Pcca, Pccb, Pgs1, Pisd, Pld6, Plscr3, Pnpla8, Prdx6, Prelid1, Prelid3a, Prelid3b, Ptges2, Ptgr3, Ptpmt1, Scp2, Serac1, Slc25a20, Sphk2, Sptlc2, Star, Stard7, Tafazzin, Tamm41,
Triap1, Tspo

Parent terms: is a Metabolism
Child terms with annotated genes: Fatty acid oxidation (45); Cardiolipin synthesis (16); Lipoate insertion (4); Cholesterol, bile acid, steroid synthesis (14); Type II fatty acid synthesis (9); Phospholipid metabolism (24); Eicosanoid metabolism (3); Cholesterol-associated (2)
